YSA1 (SGD:S000000315)
GO-CAM causal activity model. Organism: Saccharomyces cerevisiae S288C.

Annotated activities:
- YSA1 has ADP-ribose diphosphatase activity [PMID 10542272]
- YSA1 acts in ribose phosphate metabolic process [PMID 12370179]
Other statements:
- YSA1 (located in cytoplasm) [PMID 14562095]
- YSA1 (located in mitochondrion) [PMID 16823961]
- YSA1 (located in nucleus) [PMID 14562095]